MNXR194628: reaction in the MetaNetX namespace

Reaction: adenosine 3',5'-bisphosphate (MNXM1103458) + bisphenyl A sulfate (MNXM1128604) + H(+) (MNXM1) = 3'-phosphoadenylyl sulfate (MNXM1104555) + bisphenol A (MNXM2643)
Mass and charge balanced.
Compounds:
- adenosine 3',5'-bisphosphate (MNXM1103458; chebi:58343), C10H11N5O10P2, charge -4, SMILES NC1=NC=NC2=C1N=CN2[C@@H]1O[C@H](COP(=O)([O-])[O-])[C@@H](OP(=O)([O-])[O-])[C@H]1O
- bisphenyl A sulfate (MNXM1128604; chebi:167171), C15H15O5S, charge -1, SMILES CC(C)(C1=CC=C(O)C=C1)C1=CC=C(OS(=O)(=O)[O-])C=C1
- H(+) (MNXM1; mnx:PROTON), H, charge 1, SMILES [H+]
- 3'-phosphoadenylyl sulfate (MNXM1104555; chebi:58339), C10H11N5O13P2S, charge -4, SMILES NC1=NC=NC2=C1N=CN2[C@@H]1O[C@H](COP(=O)([O-])OS(=O)(=O)[O-])[C@@H](OP(=O)([O-])[O-])[C@H]1O
- bisphenol A (MNXM2643; chebi:33216), C15H16O2, charge 0, SMILES CC(C)(C1=CC=C(O)C=C1)C1=CC=C(O)C=C1

The same reaction in each source database:
- Rhea 66580: bisphenol A + 3'-phosphoadenylyl sulfate = bisphenyl A sulfate + adenosine 3',5'-bisphosphate + H(+)
